Costimulation by the CD28 family

Organism: Homo sapiens
Source: Reactome R-HSA-388841; GO: T cell costimulation (GO:0031295)

Optimal activation of T lymphocytes requires a carefully orchestrated interplay between two key signals. The first signal originates from the T cell receptor (TCR) recognizing a specific antigen. However, this initial encounter is insufficient on its own. A crucial "costimulatory" signal is needed for full T cell activation, delivered by the engagement of costimulatory receptors, such as CD28, on the T cell surface with their corresponding ligands on antigen-presenting cells (APCs) (Chen & Flies 2013, Acuto et al. 2003, Slavik et al. 1999).
The CD28 superfamily is central to costimulation, encompassing a diverse group of receptors including CD28, CTLA-4, ICOS, PD-1, and BTLA. These receptors have both positive and negative influences on T cell activation. CD28 and ICOS provide a positive boost, while CTLA-4, PD-1, and BTLA act as inhibitory brakes. CD28 and CTLA-4 bind to B7 family ligands CD80 (B7.1) and CD86 (B7.2), with CD28 delivering stimulatory signals and CTLA-4 providing inhibitory signals. ICOS interacts with ICOS ligand (ICOS-L), enhancing T cell activation and function. PD-1 binds to PD-L1 and PD-L2, mediating inhibitory signals that modulate the immune response. BTLA engages with HVEM (Herpesvirus entry mediator), transmitting inhibitory signals. This balance between stimulatory and inhibitory signals is essential, allowing the immune system to mount effective responses against pathogens while preventing the induction of T cell unresponsiveness and apoptosis (Chen & Flies 2013, Sharpe & Freeman 2002, Carreno & Collins 2002).
The expression of these receptors varies: CD28 is constantly present on naive T cells, whereas CTLA-4 expression depends on prior CD28 engagement. ICOS, PD-1, and BTLA are induced only after initial T cell stimulation. These variations in expression ensure precise regulation of T cell responses at different stages of activation (Sharpe & Freeman 2002). The receptors themselves also exhibit structural differences. CD28, CTLA-4, and ICOS share a single extracellular domain resembling an immunoglobulin molecule (IgV-like). In contrast, BTLA has a distinct structure with an IgC-like domain. Similarly, the costimulatory ligands, such as B7-1 and B7-2, have unique structural features that enable specific interactions with their partner receptors.
PMID: 14647476, 11905831, 23470321, 11910893, 10374692

Parent pathway: Adaptive Immune System
Child pathways:
- Co-inhibition by BTLA
- Co-inhibition by CTLA4
- ICOS co-stimulation
- CD28 co-stimulation
- PD-1 signaling

Genes (sub-pathways included) (259): 10090, 7335, 9758, ADRM1, AGO1, AGO2, AGO3, AGO4, AKT1, AKT2, AKT3, ASH2L, ATF3, B3GNT3, BRD4, BTLA, BTRC, CCND1, CD247, CD274, CD28, CD3D, CD3E, CD3G, CD4, CD80, CD86, CDC42, CDK4, COPS5, CREBBP, CSK, CSNK2A1, CSNK2A2, CSNK2B, CTLA4, CTNNB1, CUL1, CUL3, DAD1, DDOST, DERL1, DERL2, DERL3, DPY30, EED, EP300, EPAS1, ERLEC1, ERLIN1, ERLIN2, EZH2, FOS, FOSB, FYN, GRAP2, GRB2, GSK3B, H2AB1, H2AC14, H2AC18, H2AC20, H2AC4, H2AC6, H2AC7, H2AJ, H2AX, H2AZ2, H2BC1, H2BC11, H2BC12, H2BC12L, H2BC13, H2BC14, H2BC15, H2BC17, H2BC21, H2BC26, H2BC3, H2BC4, H2BC5, H2BC9, H3-3A, H3C1, H3C15, H4C1, HIF1A, HLA-DPA1, HLA-DPB1, HLA-DQA1, HLA-DQA2, HLA-DQB1, HLA-DQB2, HLA-DRA, HLA-DRB1, HLA-DRB3, HLA-DRB4, HLA-DRB5, ICOS, ICOSLG, IRF1, JAK1, JUN, JUND, KMT2A, KMT2C, LCK, LEF1, LYN, MAGT1, MAP3K14, MAP3K8, MAPKAP1, MIB2, MIR138-1, MIR140, MIR142, MIR148A, MIR152, MIR200B, MIR200C, MIR340, MIR34A, MIR34B, MIR34C, MIR424, MIR429, MIR93, MIRLET7A1, MLST8, MOV10, MTOR, MYC, MYCN, NEK2, NFE2L2, NFKB1, NFKB2, OS9, OST4, OSTC, PAK1, PAK2, PAK3, PDCD1, PDCD1LG2, PDPK1, PIK3CA, PIK3CB, PIK3CD, PIK3CG, PIK3R1, PIK3R2, PIK3R3, PIK3R5, PIK3R6, PPP2CA, PPP2CB, PPP2R1A, PPP2R1B, PPP2R5A, PPP2R5B, PPP2R5C, PPP2R5D, PPP2R5E, PRKAA1, PRKAA2, PRKAB1, PRKAB2, PRKAG1, PRKAG2, PRKAG3, PRR5, PSMA1, PSMA2, PSMA3, PSMA4, PSMA5, PSMA6, PSMA7, PSMB1, PSMB2, PSMB3, PSMB4, PSMB5, PSMB6, PSMB7, PSMC1, PSMC2, PSMC3, PSMC4, PSMC5, PSMC6, PSMD1, PSMD11, PSMD12, PSMD13, PSMD14, PSMD2, PSMD3, PSMD6, PSMD7, PSMD8, PTPN11, PTPN6, RAC1, RBBP4, RBBP5, RBBP7, RBX1, RELA, RICTOR, RNF185, RNF5, RPN1, RPN2, RPS27A, SEL1L, SEM1, SKP1, SPOP, SRC, STAT1, STAT3, STT3A, STT3B, SUZ12, TCF7, TCF7L1, TCF7L2, TEAD1, TEAD2, TEAD3, TEAD4, THEM4, TMEM258, TNFRSF14, TNRC6A, TNRC6B, TNRC6C, TRAC, TRAV19, TRAV29DV5, TRAV8-4, TRBC1, TRBV12-3, TRBV7-9, TRIB3, TUSC3, UBA52, UBB, UBC, VAV1, VCP, WDR5, WWTR1, YAP1, YES1, YWHAG
Severe acute respiratory syndrome coronavirus 2 genes: M, N